Gibbs free energy (in kcal/mol) profile for the oxidative cyclization of moracin C catalyzed by MaDS1 with critical intermediates and transition states
Aspartic acid residues in BBE-like enzymes from Morus alba promote a function shift from oxidative cyclization to dehydrogenation. Nianxin Guo, et al. Proc Natl Acad Sci U S A. 2025 Aug 19;122(34). PMC12403149, F4

The Gibbs free energy (in kcal/mol) profile for the oxidative cyclization of moracin C catalyzed by MaDS1 with critical intermediates and transition states. All energetics were calculated at the level of M062X/6-311++G(d,p), SMD (Water)//B3LYP-D3/6-31G(d), SMD (Water). The red pathway follows a deprotonation-oxidation sequence. The black pathway follows an oxidation-deprotonation-6π electrocyclization sequence (without enzyme). The orange pathway proceeds via oxidation followed by deprotonation to yield alkene products. The dashed line pathway represents the 6π electrocyclization that occurs within the enzyme
